PTPRD (protein tyrosine phosphatase, receptor type, D)
Signalling relations curated in SPIKE. Organism: Homo sapiens.

- Upstream: MIR141 inhibits (-) PTPRD. Luciferase activity assay [Hyun 2009, PMID 20005803]
- Upstream: MIR200A inhibits (-) PTPRD. Luciferase activity assay [Hyun 2009, PMID 20005803]
- Upstream: MIR200B inhibits (-) PTPRD. Luciferase activity assay [Hyun 2009, PMID 20005803]
- Upstream: MIR429 inhibits (-) PTPRD. Luciferase activity assay [Hyun 2009, PMID 20005803]
- Downstream: PTPRD inhibits (-) STAT3 by dephosphorylation [Morris 2010, PMID 20418918]
- Interacts with: PPFIA1 (IP) [PMID 16713569]; PTPRD [PMID 15978577]; PTPRD [PMID 15978577]